Text mining of the figure suggests these Homo sapiens genes: CD36, TRPM5, STIM1

Caption: Proposed signaling pathway for fat taste. (1a) CD36 may act as a binding protein for FFAs, such as linoleic acid. It is unclear whether and how CD36, when bound to an FFA, interacts with GPR120 and other membrane proteins. However, evidence in mice indicates that GPR120 and CD36 have different roles in signaling, with CD36 being more reliant on FFAs and GPR120 being activated by a non-FFA mechanism. The presence of CD36 and GPR120 also varies on the basis of BMI, dietary intake, and fasting state. (1b) The binding of FFAs to GPR120 leads to increased signaling in Gαgus and PLC-β. FFAs and CD36 may interact directly with PLC-β. (1c) FFAs (e.g., arachidonic acid) can intracellularly activate TRPM5 channels. Intracellular Ca2+ can also directly interact with TRPM5 channels. (2) Na+ passes through the channel into the intracellular membrane. The result of these various signaling mechanisms is an increase in intracellular Ca2+ (released from IP3 channels on the endoplasmic reticulum). (3a) The Ca2+ release ultimately leads to membrane depolarization, with positive feedback. With the increase in intracellular Ca2+, TRPM5 channels are activated. (3b) STIM1, which detects lowered Ca2+ concentrations in the endoplasmic reticulum, may aid in the activation of store-operated Ca2+ channels such as CRACs. This, in conjunction with other channels, such as TRPM5, directly interacting with Ca2+ allows for continued membrane depolarization. (3c) The membrane potential also interacts with and opens DRK channels, such as KCN5, whereas extracellular FFAs are channel blockers. (4) Depolarization is therefore prolonged with the presence of more FFAs, with CD36 possibly aiding in the interaction between DRK channels and FFAs. The depolarization ultimately causes neurotransmitter release. CRAC, calcium release-activation channel; DRK, delayed rectifying K+ channel; GPR120, G protein–coupled receptor 120; IP3, inositol triphosphate 3; IP3R, inositol triphosphate 3 receptor; KCN5, potassium volate-gated channel, shaker-related subfamily, member 5; NT, neurotransmitter; PLCβ, phospholipase C β; STIM1, stromal interaction molecule; TRPM5, transient receptor potential cation channel subfamily M, member 5.
Paper: Recent Advances in Fatty Acid Perception and Genetics. Danielle R Reed, et al. Adv Nutr. 2015 May;6(3):353S-360S. PMC4424773, F2
Pathway figure: Proposed signaling pathway for fat taste
